Equation: alpha-D-glucose = beta-D-glucose
Participants:
- alpha-D-glucose [α-D-glucose]: CHEBI:17925; formula C6H12O6, charge 0; SMILES OC[C@H]1O[C@H](O)[C@H](O)[C@@H](O)[C@@H]1O
- beta-D-glucose [β-D-glucose]: CHEBI:15903; formula C6H12O6, charge 0; SMILES OC[C@H]1O[C@@H](O)[C@H](O)[C@@H](O)[C@@H]1O
Reaction SMILES (left to right): OC[C@H]1O[C@H](O)[C@H](O)[C@@H](O)[C@@H]1O>>OC[C@H]1O[C@@H](O)[C@H](O)[C@@H](O)[C@@H]1O
Status: approved, chemically balanced.

Enzymes curated in Swiss-Prot (20 proteins, 20 organisms):
- Acinetobacter calcoaceticus: mro (P05149; experimental; PMID:3531172)
- Bacillus subtilis (strain 168): galM (P39840; experimental; PMID:19758330)
- Herbaspirillum seropedicae: Hsc_3767 (P0DYA1; experimental; PMID:29535276)
- Homo sapiens (Human): GALM (Q96C23; experimental; PMID:12753898)
- Bos taurus (Bovine): GALM (Q5EA79; by similarity)
- Candida maltosa (Yeast): GAL10 (P56600; by sequence model)
- Escherichia coli (strain K12): galM (P0A9C3; by sequence model)
- Haemophilus influenzae (strain ATCC 51907 / DSM 11121 / KW20 / Rd): galM (P31765; by sequence model)
- Kluyveromyces lactis (strain ATCC 8585 / CBS 2359 / DSM 70799 / NBRC 1267 / NRRL Y-1140 / WM37) (Yeast) (Candida sphaerica): GAL10 (P09609; by sequence model)
- Lactobacillus helveticus (Lactobacillus suntoryeus): galM (Q00053; by sequence model)
- Mus musculus (Mouse): Galm (Q8K157; by similarity)
- Pachysolen tannophilus (Yeast): GAL10 (P40801; by sequence model)
- Pongo abelii (Sumatran orangutan) (Pongo pygmaeus abelii): GALM (Q5R8U1; by similarity)
- Rattus norvegicus (Rat): Galm (Q66HG4; by similarity)
- Saccharomyces cerevisiae (strain ATCC 204508 / S288c) (Baker's yeast): GAL10 (P04397; by sequence model)
- Schizosaccharomyces pombe (strain 972 / ATCC 24843) (Fission yeast): gal10 (Q9HDU3; by sequence model)
- Shigella flexneri: galM (P0A9C4; by sequence model)
- Streptococcus thermophilus: galM (P21955; by sequence model)
- Sus scrofa (Pig): GALM (Q9GKX6; by similarity)
- Trichophyton mentagrophytes (strain ATCC MYA-4681 / CBS 112371) (Arthroderma benhamiae): ARB_05372 (D4AMB9; by similarity)

Literature: PMID:13799037, PMID:14915955, PMID:19758330, PMID:15026423, PMID:3531172, PMID:3159947, PMID:9778377, PMID:12717027, PMID:13799038

Enzyme classification: EC 5.1.3.3, aldose 1-epimerase
Gene Ontology function: GO:0004034 aldose 1-epimerase activity
Cross-references: EcoCyc ALDOSE-1-EPIMERASE-RXN; MetaCyc ALDOSE-1-EPIMERASE-RXN; KEGG R01602
Rhea entry RHEA:10264.
